# C-1-tetrahydrofolate synthase, cytoplasmic (gene MTHFD1, UniProt P11586, HMDBP00923, locus 14q24); also called C1-THF synthase, Formyltetrahydrofolate synthetase, Methenyltetrahydrofolate cyclohydrolase, Methylenetetrahydrofolate dehydrogenase

Organism: Homo sapiens
Type: enzyme
EC: 1.5.1.5, 3.5.4.9, 6.3.4.3
Location: Cytoplasm
General function: Involved in formate-tetrahydrofolate ligase activity
Domains: THF_DHG_CYH (PF00763), THF_DHG_CYH_C (PF02882), FTHFS (PF01268)

## Reactions
reaction R01220 (experimental data)
5,10-Methenyltetrahydrofolic acid + Water = 10-Formyltetrahydrofolate (experimental data)
reaction R00943 (experimental data)
reaction R01655 (experimental data)

## Pathways
Folate malabsorption, hereditary (SMP00724); Methotrexate Action Pathway (SMP00432); Methylenetetrahydrofolate Reductase Deficiency (MTHFRD) (SMP00543); One carbon pool by folate (map00670); One carbon pool by folate (map00670); tetrahydrofolate interconversion

## Associated metabolites
NADP; NADPH; Tetrahydrofolic acid; Formic acid; Adenosine triphosphate; NAD; ADP; 5,10-Methenyltetrahydrofolic acid; Phosphate; NADH; 5,10-Methylene-THF; Water; 10-Formyltetrahydrofolate; Hydrogen Ion

## Gene Ontology
Biological process: purine nucleotide biosynthetic process; one-carbon metabolic process; methionine biosynthetic process; folic acid metabolic process; folic acid-containing compound biosynthetic process; histidine biosynthetic process; tetrahydrofolate interconversion
Cellular component: cytosol; mitochondrion
Function: binding; catalytic activity; nucleoside binding; purine nucleoside binding; adenyl nucleotide binding; adenyl ribonucleotide binding; atp binding; ligase activity; ligase activity, forming carbon-nitrogen bonds; formate-tetrahydrofolate ligase activity
Molecular function: ATP binding; formate-tetrahydrofolate ligase activity; methenyltetrahydrofolate cyclohydrolase activity; methylenetetrahydrofolate dehydrogenase (NADP+) activity; methylenetetrahydrofolate dehydrogenase [NAD(P)+] activity
Process: metabolic process; cellular metabolic process; cellular aromatic compound metabolic process; folic acid and derivative metabolic process; folic acid and derivative biosynthetic process

## References
PMID 14702039, PMID 15489334, PMID 19608861, PMID 12665801, PMID 3053686, PMID 9519408, PMID 10828945, PMID 9611072, PMID 12384833, PMID 16552426, PMID 17000706, PMID 18767138